Caption: Diet-induced oxidative, inflammatory, and epigenetic stress in the heart. Unhealthy dietary patterns activate interconnected metabolic, inflammatory, oxidative, and epigenetic pathways that converge to promote cardiometabolic stress and cardiac remodeling. NF-κB (Nuclear factor kappa-light-chain-enhancer of activated B cells); MAPK (Mitogen-activated protein kinase); Nrf2 (nuclear factor erythroid 2-related factor 2); miRNA (microRNA)
Paper: Nutritional Regulation of Cardiac Metabolism and Function: Molecular and Epigenetic Mechanisms and Their Role in Cardiovascular Disease Prevention. Lucia Capasso, et al. Nutrients. 2026 Jan;18(1). PMC12787921, F2
Pathway figure: Diet-induced oxidative, inflammatory, and epigenetic stress in the heart
